Reaction: coenzyme A(4-) (CHEBI:57287) + L-2-amino-3-oxobutanoic acid (CHEBI:40673) => glycine (CHEBI:15428) + acetyl-CoA(4-) (CHEBI:57288)

Mechanism proposal 1 (rating 3 of 3): Lys 244 has a Schiff base linkage with the PLP cofactor. It is displaced by the amino acid substrate, in the usual fashion to give an external aldimine (PLP and threonine with a Schiff base linkage). In these steps His 213 acts as a general acid to the phenolic oxygen of PLP (with the phenolic proton being transferred to Lys 244), and a general base to the amino group of the joining threonine. The thiol of CoA is nucleophilic and attacks the carbon of the carbonyl group of the aldimine. This gives a tetrahedral intermediate where the oxyanion is stabilised by hydrogen bonding to Ser 185. Lys 244 deprotonates the sulphur atom. The tetrahedral intermediate collapses to release acetyl-CoA. The glycine moiety and PLP are held in a quinoid intermediate. Lys 244 protonates the nitrogen of the glycine moiety, regenerating the substrate-PLP Schiff base link. Lys 244 displaces the group bound to PLP in the usual fashion (His 213 again acting as a general acid/base) to release glycine and regenerate the original active PLP-enzyme adduct.
Step 1. His213 acts as an acid catalyst for the transaldimation reaction. The amine of the substrate L-2-amino-3-oxobutanoic acid attacks the PLP cofactor in a nucleophilic addition and the bound Lys244 deprotonates the newly attached amine.
Step 2. His213 accepts a proton from the secondary amine that results from the initial attack which also initiates an elimination of the covalently bound lysine, resulting in free PLP and lysine in a neutral state.
Step 3. CoA thiol group attacks PLP-substrate to form a tetrahedral intermediate in which Lys244 removes the excess proton. Ser185 stabilises oxyanion intermediate.
Step 4. Unimolecular elimination to form acetyl-CoA , which is released and also a quinoid intermediate, PLP acts an electron sink.
Step 5. Lys244 protonates the quinoid intermediate, PLP feeds an electron pair back to form the glycine external aldimine.
Step 6. In the reverse reaction, this is the first step of the His213 catalysed Lys244 displacing the product glycine.
Step 7. Unimolecular elimination to release the product glycine.
Step 8. Proton transfer from PLP to His213 to regenerate active site.
Chemical components: bimolecular nucleophilic addition, enzyme-substrate complex formation, intermediate terminated, overall product formed, native state of enzyme regenerated, enzyme-substrate complex cleavage, proton relay, unimolecular elimination by the conjugate base, intermediate collapse, cofactor used, heterolysis, overall reactant used, schiff base formed, intermediate formation, proton transfer
References: (PMID:11318637); (PMID:21182990)

Catalytic residues:
- Ser185 (Ser185 in PDB 1fc4 chain A, CATH 3.40.640.10): electrostatic stabiliser, hydrogen bond donor
- His213 (His213 in PDB 1fc4 chain A, CATH 3.40.640.10): proton acceptor, proton donor
- Lys244 (Lys244 in PDB 1fc4 chain A, CATH 3.40.640.10): covalently attached, electron pair acceptor, electron pair donor, electrostatic stabiliser, hydrogen bond acceptor, hydrogen bond donor, nucleofuge, nucleophile, proton acceptor, proton donor

The enzyme is glycine C-acetyltransferase (EC 2.3.1.29), M-CSA entry 762. Reference protein: kbl (P0AB77) of Escherichia coli (strain K12).
Threonine is degraded into glycine and the acetyl group in a pathway common to prokaryotic and eukaryotic cells. The pathway is two steps long; the first step is the oxidation of the hydroxy group of threonine to create 2-amino-3-ketobutyrate by L-threonine dehydrogenase. The second step is catalysed by 2-amino-3-ketobutyrate CoA ligase (KBL); this is a PLP-dependent acetyltransferase, transferring the newly formed acetyl group of the substrate to Coenzyme A to give glycine and acetyl-CoA. The two enzymes needed for the pathway form a complex; this is because the aminoketobutyrate intermediate (substrate for KBL) spontaneously decarboxylates in aqueous solution.
